MNXR129864: glucan 1,6-alpha-glucosidase

Reaction: alpha-D-glucose + Isomaltohexaose = Isomaltoheptaose + H2O
Mass and charge balanced.
EC numbers: 3.2.1.70 (glucan 1,6-alpha-glucosidase)

The same reaction in each source database:
- SABIO-RK 10598: H2O + Isomaltoheptaose = alpha-D-Glucose + Isomaltohexaose
